Pathway: IMP biosynthesis via de novo pathway
Organism: Leuconostoc citreum (strain KM20)

Class: Purine metabolism

Sub-pathway: 5-formamido-1-(5-phospho-D-ribosyl)imidazole-4-carboxamide from 5-amino-1-(5-phospho-D-ribosyl)imidazole-4-carboxamide (10-formyl THF route)
Step 1 of 1: Bifunctional purine biosynthesis protein PurH, gene purH (LCK_00611), UniProt B1MY42, EC 2.1.2.3, 3.5.4.10
  (6R)-10-formyltetrahydrofolate + 5-amino-1-(5-phospho-beta-D-ribosyl)imidazole-4-carboxamide = 5-formamido-1-(5-phospho-D-ribosyl)imidazole-4-carboxamide + (6S)-5,6,7,8-tetrahydrofolate [RHEA:22192]
  IMP + H2O = 5-formamido-1-(5-phospho-D-ribosyl)imidazole-4-carboxamide [RHEA:18445]
  Evidence for the pathway: by sequence model

Sub-pathway: IMP from 5-formamido-1-(5-phospho-D-ribosyl)imidazole-4-carboxamide
Step 1 of 1: Bifunctional purine biosynthesis protein PurH, gene purH (LCK_00611), UniProt B1MY42, EC 2.1.2.3, 3.5.4.10
  (6R)-10-formyltetrahydrofolate + 5-amino-1-(5-phospho-beta-D-ribosyl)imidazole-4-carboxamide = 5-formamido-1-(5-phospho-D-ribosyl)imidazole-4-carboxamide + (6S)-5,6,7,8-tetrahydrofolate [RHEA:22192]
  IMP + H2O = 5-formamido-1-(5-phospho-D-ribosyl)imidazole-4-carboxamide [RHEA:18445]
  Evidence for the pathway: by sequence model
